asm-2 (Sphingomyelin phosphodiesterase 2, Q23498), Caenorhabditis elegans

Lipid metabolism enzyme curated in SwissLipids (SLP:000000010). Curated reactions: 1.

1. H2O + Sphingomyelin (iso-d17:1(4E)) => H+ + choline phosphate + Ceramide (iso-d17:1(4E)) (RHEA:34740)